ASPA (Homo sapiens): relations recorded in PathBank
Pathway Commons derived these pairs by rule from the database's reactions. Any PMIDs belong to those reactions, and may not test the pair.

ASPA catalyses a step that follows the step catalysed by ACOT12; ACSS2; ACYP1; AMDHD2; GOT2; PAICS.
ASPA catalyses a step that precedes the step catalysed by ACSS1; ACSS2 [PMID 10843999, 16669630, 17027983, 17194761]; GOT2; PAICS [PMID 2183217, 2253271, 16669630, 17027983, 17194761, 17224163 and 2 more].